Disease: VHL
Organism: Homo sapiens
Source: PhosphoSitePlus disease-associated sites

Proteins with other changes (1):
- VHL (von Hippel-Lindau tumor suppressor): S111-p mutation of site (patient-derived S111 mutations cause the loss of tumor suppressor function in VHL;); PMID 22071692
